pheU
Escherichia coli K-12 MG1655, RegulonDB 14.5

Location: 4362551-4362626, reverse strand
Promoter sequences: the transcription start is the capital letter

Genes in order:
1. pheU (b4134): tRNA-Phe(GAA)

Transcription units:
- pheU, from promoter pheUp (sigma70), start -1 from pheU, sequence aatcgcttttactgaaattaggttgacgagatgtgcagattacggtttaatgcgccccgtTgcccggatagctcagtcggt; activated by Fis; ends at a mapped terminator. Strong evidence, PMID 12000793.
